Compound: Chlornaphazine
KEGG compound C16446
Also called: N,N-Bis(2-chloroethyl)-2-naphthylamine

## Properties
* Formula: C14H15Cl2N
* Exact mass: 267.0582
* Mol weight: 268.18

## Cross-references
* CAS: 494-03-1
* PubChem: 47205742
* NIKKAJI: J1.558J
